Organism: Homo sapiens
Source: CORUM
Cell line: HEK293T cells
Purification: coimmunoprecipitation
Reference: PMID 18568018

Subunits (3):
- SMAD3 (SMAD family member 3): Mothers against decapentaplegic homolog 3
- SMAD4 (SMAD family member 4): Mothers against decapentaplegic homolog 4
- WWTR1 (WW domain containing transcription regulator 1): WW domain-containing transcription regulator protein 1

Complex: SMAD3-SMAD4-WWTR1 complex
Synonyms: SMAD3-SMAD4-TAZ complex
Functions: DNA-templated transcription
